Differential gene expression in the TLR signalling pathway
Genome-wide transcriptional profiling of peripheral blood leukocytes from cattle infected with Mycobacterium bovis reveals suppression of host immune genes. Kate E Killick, et al. BMC Genomics. 2011;12:611-611. PMC3292584, F4

Differential gene expression in the TLR signalling pathway. Genes within the TLR signalling pathway showing differential expression are highlighted in colour. Colour intensity indicates the degree of increased (red) or decreased (green) relative expression in the BTB group compared to the control animal group. A white colour indicates genes that were not differentially expressed and entities coloured grey represent microbial PAMPs.

Possible Homo sapiens genes, matched automatically to the figure's text: LBP, LY96, CD14, TLR2, TLR7, TLR3, TLR4, TIRAP, MYD88, TRAF6, ECSIT, TAB2, MKKS, IKBKB, CHUK, NFKBIA, FOS, JUN
